Modified branched pathway model used in this work, adapted from Voit and Almeida
LK-DFBA: a linear programming-based modeling strategy for capturing dynamics and metabolite-dependent regulation in metabolism. Robert A. Dromms, et al. BMC Bioinformatics. 2020;21:93. PMC7053146, F1

The modified branched pathway model used in this work, adapted from Voit and Almeida []. Black arrows indicate fluxes. The green and red arrows denote positive and negative regulatory interactions, respectively. The dashed line denotes the system boundary. Metabolites are X1, X2, X3, X4, and XBM. System fluxes are v1, v2, v3, v4, and v5. Pooling fluxes for X1, X2, X3, X4, and XBM are v6, v7, v8, v9, and vBM, respectively. The parameters in blue specify reaction rates and stoichiometry, such that bm3X3 + bm4X4 → XBM. Not shown are initial conditions. Kinetic rate laws are implemented as generalized mass action (GMA) rate laws from BST
